Organism: Pseudomonas aeruginosa PAO1
Location: Cytoplasmic
General function: oxidation-reduction process
Specific function: oxidoreductase activity, iron-sulfur cluster binding

Protein: probable oxidoreductase (PA0440); also called dypA